HIF3A (Homo sapiens): relations recorded in Comparative Toxicogenomics Database
Pathway Commons computed the links between genes from records about chemicals. Many just mean that two genes share a chemical or a treatment in the cited papers.

HIF3A has its expression controlled by INS [PMID 28628672]; NOG [PMID 27188386]; TGFB1 [PMID 30165855].
HIF3A is affected by 1,10-phenanthroline [PMID 19502547]; 17beta-estradiol [PMID 30165855]; 2-palmitoylglycerol [PMID 37199045]; 3-isobutyl-1-methyl-7H-xanthine [PMID 28628672]; 5-chloro-7-iodoquinolin-8-ol [PMID 19502547]; Mercury [PMID 19937285]; N(alpha)-methyl-L-tryptophan [PMID 31054353]; Resveratrol [PMID 23557933]; acrylamide [PMID 32763439]; aflatoxin B1 [PMID 30157460]; benzo[a]pyrene [PMID 21871943, 27901495]; bis(2-ethylhexyl) phthalate [PMID 31163220]; bisphenol A [PMID 28628672]; cobalt dichloride [PMID 14729976, 16775626, 19502547, 21546903]; cobalt(2+) sulfate [PMID 19502547]; delphinidin [PMID 18603805]; desferrioxamine B [PMID 16775626]; dexamethasone [PMID 28628672]; dicrotophos [PMID 28302478]; dinophysistoxin 1 [PMID 28939011]; dioxygen [PMID 26516004, 34826399]; dorsomorphin [PMID 27188386]; doxorubicin [PMID 29803840, 30031762]; hydrogen peroxide [PMID 18603805]; indometacin [PMID 28628672].
HIF3A is affected by isoprenaline [PMID 24286936]; menadione [PMID 20044591]; mercury dibromide [PMID 27188386]; methotrexate [PMID 24449571]; nickel atom [PMID 24768652, 25583101]; p-chloromercuribenzoic acid [PMID 27188386]; phenylmercury acetate [PMID 26272509, 27188386]; silicon dioxide [PMID 22300531]; sunitinib [PMID 31533062]; thimerosal [PMID 27188386]; trichostatin A [PMID 24935251, 26272509, 27188386]; valproic acid [PMID 23179753, 24383497, 25979313, 26272509, 27188386, 28001369 and 1 more]; vorinostat [PMID 27188386].
HIF3A is in a complex with KDM3A.